# GDNF signalling
Organism: Homo sapiens
Source: CellChatDB v2

Ligand -> receptor pairs (+ joins subunits):
1. GDNF -> GFRA1+RET (secreted signaling; PMID 11544105)
2. NRTN -> GFRA2+RET (secreted signaling; PMID 11544106)
3. ARTN -> GFRA3+RET (secreted signaling; PMID 11544107)
4. PSPN -> GFRA4+RET (secreted signaling; PMID 11544108)
5. ARTN -> GFRA1+RET (secreted signaling; PMID 11544109)

Ligand-side genes: ARTN (Artemin); GDNF (Glial cell line-derived neurotrophic factor); NRTN (Neurturin); PSPN (Persephin)
Receptor genes: GFRA1 (GDNF family receptor alpha-1); GFRA2 (GDNF family receptor alpha-2); GFRA3 (GDNF family receptor alpha-3); GFRA4 (GDNF family receptor alpha-4); RET (Proto-oncogene tyrosine-protein kinase receptor Ret)